Olfr907 (MGI:MGI:3030741)
Organism: Mus musculus
Type: Gene Ontology causal activity model

Annotated activities:
- Or8b44 acts causally upstream of or within sensory perception of smell [PMID 14611657]
- Or8b44 acts causally upstream of or within G protein-coupled receptor signaling pathway [PMID 14611657]
- Or8b44 has olfactory receptor activity [PMID 14611657]
Other statements:
- Or8b44 (located in membrane) [PMID 14611657]